Pathway: protein lipoylation via endogenous pathway
Organism: Escherichia coli O9:H4 (strain HS)

Class: Protein modification

Sub-pathway: protein N(6)-(lipoyl)lysine from octanoyl-[acyl-carrier-protein]
Step 1 of 2: Octanoyltransferase, gene lipB (EcHS_A0682), UniProt A7ZXQ7, EC 2.3.1.181
  octanoyl-[ACP] + L-lysyl-[protein] = N(6)-octanoyl-L-lysyl-[protein] + holo-[ACP] + H(+) [RHEA:17665]
  Location: Cytoplasm
  Function: Catalyzes the transfer of endogenously produced octanoic acid from octanoyl-acyl-carrier-protein onto the lipoyl domains of lipoate-dependent enzymes. Lipoyl-ACP can also act as a substrate although octanoyl-ACP is likely to be the physiological substrate.
  Evidence for the pathway: by sequence model
Step 2 of 2: Lipoyl synthase, gene lipA (EcHS_A0679), UniProt A7ZXQ4, EC 2.8.1.8
  [[Fe-S] cluster scaffold protein carrying a second [4Fe-4S](2+) cluster] + N(6)-octanoyl-L-lysyl-[protein] + 2 oxidized [2Fe-2S]-[ferredoxin] + 2 S-adenosyl-L-methionine + 4 H(+) = [[Fe-S] cluster scaffold protein] + N(6)-[(R)-dihydrolipoyl]-L-lysyl-[protein] + 4 Fe(3+) + 2 hydrogen sulfide + 2 5'-deoxyadenosine + 2 L-methionine + 2 reduced [2Fe-2S]-[ferredoxin] [RHEA:16585]
  Cofactors: [4Fe-4S] cluster
  Location: Cytoplasm
  Evidence for the pathway: by sequence model
